Ortholog: 50S ribosomal protein L16 3-hydroxylase
KEGG ortholog K18850
Symbol: ycfD
EC: 1.14.11.47

[Functional classification]
* KEGG Orthology (KO) > Brite Hierarchies > Protein families: genetic information processing > Ribosome biogenesis
* Enzymes > 1. Oxidoreductases > 1.14  Acting on paired donors, with incorporation or reduction of molecular oxygen > 1.14.11  With 2-oxoglutarate as one donor, and incorporation of one atom of oxygen into each donor > 1.14.11.47  [50S ribosomal protein L16]-arginine 3-hydroxylase
* Ribosome biogenesis > Prokaryotic type > ribosomal protein modification factors

[Genes in model organisms]
* Escherichia coli K-12 MG1655: roxA
* Pseudomonas aeruginosa PAO1: PA2630

[Cross-references]
* COG: COG2850

[References]
* van Staalduinen LM et al. Structure and functional analysis of YcfD, a novel 2-oxoglutarate/Fe(2)(+)-dependent oxygenase involved in translational regulation in Escherichia coli. J Mol Biol 426:1898-910 (2014) doi:10.1016/j.jmb.2014.02.008
